Curated chemical-gene interactions, Comparative Toxicogenomics Database
Organism: Homo sapiens

Interactions in context:
- AKR1C1 protein results in increased reduction of the compound (PMID 23261716)
- NADP promotes the reaction [AKR1C1 protein results in increased reduction of the compound] (PMID 23261716)
- [AKR1C2 protein co-treated with NADP] results in increased reduction of the compound (PMID 23261716)
- AKR1C2 protein results in increased reduction of the compound (PMID 23261716)
- NADP promotes the reaction [AKR1C2 protein results in increased reduction of the compound] (PMID 23261716)
- Ursodeoxycholic Acid inhibits the reaction [[AKR1C2 protein co-treated with NADP] results in increased reduction of the compound] (PMID 23261716)
- [AKR1C3 protein co-treated with NADP] results in increased reduction of the compound (PMID 23261716)
- AKR1C3 protein results in increased reduction of the compound (PMID 23261716)
- Medroxyprogesterone Acetate inhibits the reaction [[AKR1C3 protein co-treated with NADP] results in increased reduction of the compound] (PMID 23261716)
- NADP promotes the reaction [AKR1C3 protein results in increased reduction of the compound] (PMID 23261716)

Compound: cyclopentanone (MeSH C007201)
